# Thrombin-like enzyme flavoxobin (gene TLF1, UniProt P05620, HMDBP13500); also called SVTLE, Fibrinogen-clotting enzyme, Habutobin, Snake venom serine protease 1, SVSP

Organism: Protobothrops flavoviridis
EC: 3.4.21.74
Specific function: Thrombin-like snake venom serine protease that clots fibrinogen (FGA) by releasing fibrinopeptide A. According to PubMed:8585090, only cleaves rabbit fibrinogen, whereas no specificity is described in PubMed:3910643 (tests done on bovine fibrinogen). Also acts as a C3 convertase that independently cleaves human C3 and kick-starts the complement cascade. Also increases urokinase-type plasminogen activator (PLAU) and plasminogen activator inhibitor (SERPINE1) in cultured bovine pulmonary artery endothelial cells. Dose-dependently inhibits collagen-induced platelet aggregation.
Domains: Trypsin (PF00089)

## Associated metabolites
Fibrin

## Gene Ontology
Cellular component: extracellular region
Molecular function: toxin activity; serine-type endopeptidase activity

## References
PMID 8941719, PMID 17803962, PMID 3170503, PMID 12225369, PMID 3910643, PMID 8585090, PMID 8875777, PMID 9241744, PMID 10708795